MNXR173301: R02438

Reaction: L-rhamnofuranose (MNXM3040) = alpha-L-rhamnose (MNXM3536)
Mass and charge balanced.
Compounds:
- L-rhamnofuranose (MNXM3040; chebi:16935), C6H12O5, charge 0, SMILES C[C@H](O)[C@@H]1OC(O)[C@H](O)[C@@H]1O
- alpha-L-rhamnose (MNXM3536; chebi:27907), C6H12O5, charge 0, SMILES C[C@@H]1O[C@@H](O)[C@H](O)[C@H](O)[C@H]1O

The same reaction in each source database:
- ModelSEED rxn15340 (R02438): alpha-L-Rhamnose = L-Rhamnofuranose
